Caption: Heat map of differential structural gene expression related to anthocyanin synthesis pathway
Paper: Molecular Characterization of Tissue-Specific Anthocyanin Biosynthesis in Potato Stamens. Sunjin Li, et al. Plants (Basel). 2025 Nov;14(21). PMC12609380, F4
Pathway figure: Molecular Characterization of Tissue-Specific Anthocyanin Biosynthesis in Potato Stamens
